MNXR166831: HMR 7903

Reaction: malonate [side 1] = malonate [side 2]
Mass and charge balanced. Transport between compartments.
Compounds:
- malonate (MNXM730881; chebi:15792), C3H2O4, charge -2, SMILES O=C([O-])CC(=O)[O-]

The same reaction in each source database:
- BiGG HMR_7903 (HMR 7903): Malonate; propanedioate [extracellular] = Malonate; propanedioate [cytosol]
- Rhea 33115: malonate(in) = malonate(out)
- VMH HC00319tex: Malonate [extracellular] => Malonate [periplasm]
- VMH HMR_7903: Malonate [cytosol] => Malonate [extracellular]
